Organism: Homo sapiens
Source: OmniPath curated transcription factor targets

Targets, with the resources that list them (2):
- EGFR (epidermal growth factor receptor): SIGNOR; PMID 27117702
- WWTR1 (WW domain containing transcription regulator 1): SIGNOR; PMID 27117702

Transcription factor: METTL3 (methyltransferase 3, N6-adenosine-methyltransferase complex catalytic subunit)
